L-proline biosynthesis I (from L-glutamate) (MetaCyc pathway; reactions matched in BKMS-react)

- glutamate-5-semialdehyde dehydrogenase (EC 1.2.1.41) [Homo sapiens ALDH18A1; Mus musculus Aldh18a1; Saccharomyces cerevisiae S288C PRO2; Escherichia coli K-12 proA; Arabidopsis thaliana P5CSA, P5CSB; Bacillus subtilis subsp. subtilis str. 168 proA]: L-glutamyl 5-phosphate + NADPH + H+ = L-glutamate 5-semialdehyde + phosphate + NADP+
   note: natural substrates
   ids: KEGG R03313; MetaCyc GLUTSEMIALDEHYDROG-RXN; SABIO-RK 3127; BRENDA BR36782
- pyrroline-5-carboxylate reductase (EC 1.5.1.2) [Homo sapiens PYCR1, PYCR2, PYCR3; Mus musculus Pycr1, Pycr2, Pycr3; Saccharomyces cerevisiae S288C PRO3; Escherichia coli K-12 proC; Arabidopsis thaliana PROC1; Bacillus subtilis subsp. subtilis str. 168 proH, proI, proG]: L-proline + NADP+ = 1-pyrroline-5-carboxylate + NADPH + H+
   note: NADH (see R01248); natural substrates
   ids: KEGG R01251; MetaCyc PYRROLINECARBREDUCT-RXN; SABIO-RK 1470; BRENDA BR36895
- L-glutamate gamma-semialdehyde dehydrogenase (EC 1.2.1.88) [Homo sapiens ALDH4A1; Mus musculus Aldh4a1; Saccharomyces cerevisiae S288C PUT2; Escherichia coli K-12 putA; Arabidopsis thaliana ALDH12A1; Bacillus subtilis subsp. subtilis str. 168 putC, rocA]; pyrroline-5-carboxylate reductase (EC 1.5.1.2) [Homo sapiens PYCR1, PYCR2, PYCR3; Mus musculus Pycr1, Pycr2, Pycr3; Saccharomyces cerevisiae S288C PRO3; Escherichia coli K-12 proC; Arabidopsis thaliana PROC1; Bacillus subtilis subsp. subtilis str. 168 proH, proI, proG]; methylenetetrahydrofolate reductase [NAD(P)H] (EC 1.5.1.20) [Saccharomyces cerevisiae S288C MET12; Bacillus subtilis subsp. subtilis str. 168 yitJ]; proline dehydrogenase (EC 1.5.5.2) [Homo sapiens PRODH2, PRODH; Mus musculus Prodh2, Prodh; Saccharomyces cerevisiae S288C PUT1; Escherichia coli K-12 putA; Arabidopsis thaliana POX1, POX2; Bacillus subtilis subsp. subtilis str. 168 fadM, putB]: L-proline + NAD+ = 1-pyrroline-5-carboxylate + NADH + H+
   note: NADPH (see R01251); natural substrates
   ids: KEGG R01248; MetaCyc PYRROLINECARBREDUCT-RXN_WOP; SABIO-RK 1468; BRENDA BR36895_WOP,BS439688
- glutamate 5-kinase (EC 2.7.2.11) [Homo sapiens ALDH18A1; Mus musculus Aldh18a1; Saccharomyces cerevisiae S288C PRO1; Escherichia coli K-12 proB; Arabidopsis thaliana P5CSA, P5CSB; Bacillus subtilis subsp. subtilis str. 168 proB, proJ]: ATP + L-glutamate = ADP + L-glutamate 5-phosphate
   note: natural substrates
   ids: KEGG R00239; MetaCyc GLUTKIN-RXN; SABIO-RK 752; BRENDA BR47821
- no enzyme assigned; spontaneous reaction (EC 0.0.0.0): L-glutamate 5-semialdehyde = (S)-1-pyrroline-5-carboxylate + H+ + H2O
   note: non enzymatic; natural substrates
   ids: KEGG R03314; MetaCyc SPONTPRO-RXN; BRENDA BR52883
Gene names in square brackets are Swiss-Prot proteins with that EC number.